Schematic diagram for the new mechanism of ZYZ-803 in ER stress-related cardiac necroptosis
ZYZ-803 Mitigates Endoplasmic Reticulum Stress-Related Necroptosis after Acute Myocardial Infarction through Downregulating the RIP3-CaMKII Signaling Pathway. Lingling Chang, et al. Oxid Med Cell Longev. 2019;2019:6173685. PMC6589311, F7

Schematic diagram for the new mechanism of ZYZ-803 in ER stress-related cardiac necroptosis. Aberrant ERS could be evoked during AMI and by its typical agonist tunicamycin in cardiomyocytes, which potentially induces myocardial necroptosis through the RIP3-CaMKII pathway. ZYZ-803, a dual donor for gasotransmitters H2S and NO, could downregulate this ERS-related necroptosis at upstream of RIP3-CaMKII signaling through H2S and NO balance and finally protects the heart from acute myocardial ischemia injury.
